Organism: Mus musculus
Source: miRTarBase
Content: experimentally tested microRNA to target interactions; genes are those of the organism named

Repressed targets with strong evidence (16):
- Eif4e (eukaryotic translation initiation factor 4E): Luciferase reporter assay, Western blot (site AGUGUCUUCCCCAU); PMID 23223022
- Hells (helicase, lymphoid specific): Luciferase reporter assay (site TGCCAAGTTTATCAGTCTTCC); PMID 18823940
- Herpud2 (HERPUD family member 2): Luciferase reporter assay, qRT-PCR, Western blot (site UUGCUAACAGUACUGGUCUUCCA, UUGCUAACAGUACUGCAGAAGGA); PMID 26961366
- Klf4 (Kruppel-like transcription factor 4 (gut)): Luciferase reporter assay, qRT-PCR, Western blot; Western blot, Immunohistochemistry, qRT-PCR; PMID 27535693, 27774091
- Mapkap1 (mitogen-activated protein kinase associated protein 1): Luciferase reporter assay, Western blot (site AAUGUCUUCCAUUC); PMID 23223022
- Mknk1 (MAP kinase-interacting serine/threonine kinase 1): Luciferase reporter assay, Western blot (site UCAGUCUUCCGGU); PMID 23223022
- Mknk2 (MAP kinase-interacting serine/threonine kinase 2): Luciferase reporter assay, Western blot (site GCUGUCUUCCAGGG); PMID 23223022
- Myrip (myosin VIIA and Rab interacting protein): Luciferase reporter assay, qRT-PCR, Western blot; PMID 26211738
- Neurod1 (neurogenic differentiation 1): Luciferase reporter assay, Western blotting, Immunoprecipitaion (IP), Immunohistochemistry (IHC), qRT-PCR, Immunocytochemistry (ICC); PMID 33452745
- Neurog2 (neurogenin 2): Luciferase reporter assay, Western blotting, Immunoprecipitaion (IP), Immunohistochemistry (IHC), qRT-PCR, Immunocytochemistry (ICC); PMID 33452745
- Nlrp3 (NLR family, pyrin domain containing 3): Luciferase reporter assay (site CCCAUACCUUCAGUCUUGUCUUCCU, CCCAUACCUUCAGUCUUCUGUUGGU); PMID 27084336
- Parp1 (poly (ADP-ribose) polymerase family, member 1): Luciferase reporter assay (site GUCUUCCACAU, UAUUGCGA); PMID 26998750
- Pax6 (paired box 6): Luciferase reporter assay, qRT-PCR, Western blot (site GUCUUCC); Luciferase reporter assay, Western blotting, Immunoprecipitaion (IP), Immunohistochemistry (IHC), qRT-PCR, Immunocytochemistry (ICC); PMID 26211738, 33452745
- Ptk2 (PTK2 protein tyrosine kinase 2): Luciferase reporter assay, Microarray, qRT-PCR, Western blot; PMID 27286445
- Rps6kb1 (ribosomal protein S6 kinase B1): Luciferase reporter assay, Western blot (site AAUGUCUUCCAUAA); PMID 23223022
- Sp1 (trans-acting transcription factor 1): Luciferase reporter assay (site GUCUUCCAU, UAGGCAGAU); PMID 26998750

Weak evidence from HITS-CLIP, PMID 19536157 (2):
Nav2 Zfp26

Weak evidence from HITS-CLIP, PMID 21258322 (11):
Btn1a1 Dcaf10 Moap1 Mtfmt Trappc13 Clca3a2 Faim2 Nipal4 Ddx27 Gmeb1 Acmsd

Weak evidence from HITS-CLIP, PMID 23142080 (1):
Magt1

Weak evidence from HITS-CLIP, PMID 23597149 (4):
Cry2, Gla, Polr2l, Stxbp2

Weak evidence from HITS-CLIP, PMID 25083871 (10):
Acsm2, Cpm, Creb1, Evi2b, Fat3, Hdac7, Mbp, Milr1, Nup133, Sike1

microRNA: mmu-miR-7a-5p
